# hsa-miR-8089

Organism: Mus musculus
Source: miRTarBase
Content: experimentally tested microRNA to target interactions; genes are those of the organism named

Weak evidence from HITS-CLIP聽, PMID 24038734 (1):
Tbc1d13
